# 2-C-methyl-D-erythritol 2,4-cyclodiphosphate synthase
KEGG ortholog K01770
Symbol: ispF
EC: 4.6.1.12

Reactions catalysed:
  2-Phospho-4-(cytidine 5'-diphospho)-2-C-methyl-D-erythritol <=> 2-C-Methyl-D-erythritol 2,4-cyclodiphosphate + CMP (R05637)

Pathways:
  Terpenoid backbone biosynthesis (map00900)
  Metabolic pathways (map01100)
  Biosynthesis of secondary metabolites (map01110)

Modules:
  C5 isoprenoid biosynthesis, non-mevalonate pathway (M00096)

Functional classification:
  Enzymes > 4. Lyases > 4.6  Phosphorus-oxygen lyases > 4.6.1  Phosphorus-oxygen lyases (only sub-subclass identified to date) > 4.6.1.12  2-C-methyl-D-erythritol 2,4-cyclodiphosphate synthase

Genes in model organisms:
  Arabidopsis thaliana (thale cress): ISPF
  Escherichia coli K-12 MG1655: ispF
  Bacillus subtilis subsp. subtilis 168: ispF
  Oryza sativa japonica (Japanese rice): ISPF
  Mycobacterium tuberculosis H37Rv: ispF
  Pseudomonas aeruginosa PAO1: ygbB
  Synechocystis sp. PCC 6803: slr1542

Cross-references:
  COG: COG0245
  GO: 0008685

References:
  Herz S et al. Biosynthesis of terpenoids: YgbB protein converts 4-diphosphocytidyl-2C-methyl-D-erythritol 2-phosphate to 2C-methyl-D-erythritol 2,4-cyclodiphosphate. Proc Natl Acad Sci U S A 97:2486-90 (2000) doi:10.1073/pnas.040554697
